Curated chemical-gene interactions, Comparative Toxicogenomics Database
Organism: Rattus norvegicus

The compound results in increased expression of protein:
- Alb (PMID 20447676)

Compound: Bromkal 70 (MeSH C063747)
